Protein: sck2
Species: Schizosaccharomyces pombe
Database: Gene Ontology annotations (PomBase)
Regulator gene: SPAC22E12.14c, serine/threonine protein kinase S6K family Sck2

Targets (1):
- ppk18 (SPAPB18E9.02c), serine/threonine protein kinase Ppk18: target of protein serine/threonine kinase activity, mutant phenotype, during or as part of negative regulation of G2/M transition of mitotic cell cycle, PMID 26776736
